Pathway: L-homocysteine biosynthesis
Organism: Burkholderia pseudomallei (strain 1710b)

Class: Amino-acid biosynthesis

Sub-pathway: L-homocysteine from S-adenosyl-L-homocysteine
Step 1 of 1: Adenosylhomocysteinase, gene ahcY (BURPS1710b_0057), UniProt Q3JY79, EC 3.13.2.1
  S-adenosyl-L-homocysteine + H2O = L-homocysteine + adenosine [RHEA:21708]
  Cofactors: NAD(+)
  Location: Cytoplasm
  Function: May play a key role in the regulation of the intracellular concentration of adenosylhomocysteine.
  Evidence for the pathway: by sequence model
